Organism: Homo sapiens
Source: CORUM
Cell line: human umbilical vein endothelial cells
Purification: two hybrid; pull down
Reference: PMID 12804766

Subunits (1):
- SRI (sorcin): Sorcin; 2 copies

Complex: Sorcin homodimer
The penta-EF hand (PEF) family of calcium binding proteins includes grancalcin, peflin, sorcin, calpain large and small subunits as well as ALG-2. Heterodimerization, in addition to differential interactions with target proteins, might be a way to regulate and fine tune processes mediated by calcium binding proteins of the penta-EF hand type. The interaction of grancalcin with sorcin is approximately 17 times stronger than sorcin homodimerization (PMID: 12804766).
Synonyms: SRI homodimer
Functions: calcium ion binding; protein homodimerization activity
